SynGO synapse annotation of Atp2b4
GO-CAM causal activity model. Organism: Rattus norvegicus.
Rationale: PMCA4 is enriched in docked vesicles/active zone membrane fraction. It is 1.6-fold enriched in glutamatergic vs. GABAergic synapses. 26/01/2017 Pim Note - Because enriched in AZ and not in free SV AT2B1 is presumably localized to the AZ membrane, not in SVs. - Uniprot: transmembrane. Experimental description: Results: "To isolate docking complexes from **rat brain**, we first prepared synaptosomes and subjected them to limited proteolysis to dissociate pre- and postsynaptic membranes (Figure 1A)." p. 286
Gene products: Atp2b4

Annotated activities:
1. activity of Atp2b4 [cell fractionation, immunodetection assay, mass spectrometry: PMID 23622064]
   occurs in: presynaptic active zone membrane (part of glutamatergic synapse (part of brain)) [PMID 23622064]